1D-myo-inositol hexakisphosphate biosynthesis II (mammalian) (part 1 of 3)

Organism: Homo sapiens
Source: HumanCyc 17.1

Reactions in order (part 1 of 3):
1. D-myo-inositol (1,4,5)-trisphosphate + ATP => ADP + H+ + D-myo-inositol (1,3,4,5)-tetrakisphosphate (EC 2.7.1.127; 2.7.1.127-RXN)
   enzyme: 1-D-myo-inositol-1,4,5-trisphosphate 3-kinase, encoded by ITPKB; activated by Ca2+; evidence: experimental, PMID 11846419, 9374536. Note: There are three isoforms of 1-D-myo-inositol-1,4,5-trisphosphate 3-kinase in mammals. The three isoforms differ in their N-terminal sequence, sensitivity to Ca2+/calmodulin and molecular mass [PMID 11846419]. All three isozymes help to regulate inositol phosphate metabolism by phosphorylation of the second messenger D-myo-inositol (1,4,5)-trisphosphate to form D-myo-inositol (1,3,4,5)-tetrakisphosphate. This activity is responsible for regulating the levels of a large number of inositol polyphosphates that are important in cellular signaling. A partial cDNA encoding inositol-trisphosphate 3-kinase B has been cloned and sequenced, and the protein was expressed in bacteria. Despite being truncated, the recombinant enzyme showed 3-kinase activity that was stimulated in the presence of Ca2+/calmodulin [PMID 1654894]. A much larger full cDNA, encoding a 102 kDa enzyme, was isolated subsequently [PMID 11846419]. Activity measured in COS-7 cells transfected with the enzyme was stimulated 8-fold by the addition of Ca(2+)/calmodulin [PMID 11846419]. This isoform is ubiquitous, and mRNA transcripts have been detected in all human tissues assayed, including heart, brain, placenta, lung, liver, skeletal muscle, kidney, pancreas, spleen, thymus, prostate, testis, ovary, small intestine, colon, and leukocytes [PMID 11846419]. The protein from rat has been overexpressed and purified from a v-src transformed mammalian cell line [PMID 9374536]. It was shown to be subject to both calcium/calmodulin and protein phosphorylation regulation, mediated by the cyclic AMP-dependent protein kinase, calcium/calmodulin- dependent protein kinase II, and protein kinase C [PMID 9374536]. The HS07103 gene has been localized to chromosome region 1q41-q43 [PMID 1330886].
   enzyme: 1-D-myo-inositol-trisphosphate 3-kinase, encoded by ITPKA; activated by Ca2+; evidence: experimental, PMID 9374536. Note: There are three isoforms of 1-D-myo-inositol-1,4,5-trisphosphate 3-kinase in mammals. The three isoforms differ in their N-terminal sequence, sensitivity to Ca2+/calmodulin and molecular mass [PMID 11846419]. All three isozymes help to regulate inositol phosphate metabolism by phosphorylation of the second messenger D-myo-inositol (1,4,5)-trisphosphate to form D-myo-inositol (1,3,4,5)-tetrakisphosphate. This activity is responsible for regulating the levels of a large number of inositol polyphosphates that are important in cellular signaling. A cDNA encoding inositol-trisphosphate 3-kinase A was isolated from human brain [PMID 2175886] and expressed in E. coli in a truncated form [PMID 1847047]. Biochemical characterization revealed three active fractions with apparent molecular weight of 580-64 kDa, 45-50 kDa and 3-39 kDa [PMID 1847047]. The author speculate that the higher molecular weight form may have been an isozyme (the two isozymes inositol-trisphosphate 3-kinase B and inositol-trisphosphate 3-kinase C are both larger), while the smaller form probably represented a degradation product. The enzyme is subject to both calcium/calmodulin and protein phosphorylation regulation [PMID 2176078, 1847047]. Studies with the rat enzyme found that it is a substrate for the cyclic AMP-dependent protein kinase, calcium/calmodulin- dependent protein kinase II, and protein kinase C in vitro [PMID 9374536]. The HS06405 gene has been localized to chromosome region 15q14-q21 [PMID 1330886].
   enzyme: inositol 1,4,5-trisphosphate 3-kinase, encoded by ITPKC; activated by Ca2+; evidence: experimental, PMID 11085927. Note: There are three isoforms of 1-D-myo-inositol-1,4,5-trisphosphate 3-kinase in mammals. The three isoforms differ in their N-terminal sequence, sensitivity to Ca2+/calmodulin and molecular mass [PMID 11846419]. All three isozymes help to regulate inositol phosphate metabolism by phosphorylation of the second messenger D-myo-inositol (1,4,5)-trisphosphate to form D-myo-inositol (1,3,4,5)-tetrakisphosphate. This activity is responsible for regulating the levels of a large number of inositol polyphosphates that are important in cellular signaling. A cDNA encoding a third isoform of the enzyme, inositol-trisphosphate 3-kinase C, has been cloned and characterized [PMID 1108592]. The gene was expressed in both E. coli and COS7 cells. Unlike the other two isoforms, this isoform lacks consensus sites for phosphorylation by calmodulin kinase II. It was also considerably less stimulated by Ca+2/calmodulin [PMID 11085927].
   enzyme: inositol 1,4,5-trisphosphate 3-kinase, encoded by IPMK; located in nuclear lumen; evidence: experimental, PMID 12223481. Note: A study of the metabolism of D-myo-inositol (1,3,4)-trisphosphate in the rat liver discovered several enzymes, including a kinase that phosphorylated D-myo-inositol (1,3,4,6)-tetrakisphosphate to D-myo-inositol 1,3,4,5,6-pentakisphosphate [PMID 2584198]. Using a consensus sequence in inositol phosphate kinases, a broad-specificity inositol kinase has been identified in rat and named inositol polyphosphate multikinase [PMID 11226235]. That enzyme, which is a homolog of the yeast inositol polyphosphate multikinase, was shown to catalyze the phosphorylation of D-myo-inositol (4,5)-bisphosphate, D-myo-inositol (1,4,5)-trisphosphate, and D-myo-inositol (1,3,4,5)-tetrakisphosphate. The enzyme could also form an inositol pyrophosphate [PMID 11226235]. An EST encoding the human homolog of the rat enzyme has been identified [PMID 12223481]. Northern blot analysis revealed two transcripts of ~6 and 4 kb which were expressed ubiquitously in all tissues tested; with highest expression in the liver, followed by skeletal muscle, placenta, and peripheral blood leukocytes. The human cDNA was expressed in E. coli and purified. The human enzyme was found to have a much narrower substrate range, and while it could still phosphorylate D-myo-inositol (1,4,5)-trisphosphate and D-myo-inositol (1,3,4,5)-tetrakisphosphate, its main substrate was shown to be D-myo-inositol (1,3,4,6)-tetrakisphosphate. The catalytic efficiency with this substrate was 43-fold greater than that with D-myo-inositol (1,3,4,5)-tetrakisphosphate. Even though the later is a substrate, the efficiency is so poor that the human gene was not able to rescue a yeast null mutant in G-11615. Thus, the enzyme is considered to be a 5'-kinase, whose in vivo substrate is D-myo-inositol (1,3,4,6)-tetrakisphosphate [PMID 12223481].

Identifier: PWY-6362
Synonyms: 1D-myo-inositol hexakisphosphate biosynthesis II (mammalian); phytate biosynthesis
Pathway class: Phytate Biosynthesis
Evidence: computational, experimental
References: PMID 15531582, 2584198

Summary:
General Background phytate (phytate, phytic acid) is one of the most prevalent forms of phosphorylated inositols in the cell, with a total concentration of 15-100 μM [PMID 3426614, 1684044, 8435066]. It's cellular distribution is not completely known - some of it is soluble, some is "wall-papered" around membranes, while some is bound to proteins [PMID 9838040]. The compound has been proposed to have a number of signaling roles, including regulation of insulin exocytosis [PMID 9114007], regulation of nuclear mRNA export [PMID 10390371, 10683435], binding of the clathrin assembly proteins AP2 and AP3 [PMID 1849645, 1371119], inhibition of clathrin cage assembly [PMID 7814377, 7829485], and inhibition of serine and threonine protein phosphatases that are thought to regulate L-type Ca2+ channels [PMID 9334307]. About This Pathway Unlike the phytate biosynthetic pathway found in yeast, which proceeds directly from D-myo-inositol (1,4,5)-trisphosphate by a series of successive phosphorylations (see 1D-myo-inositol hexakisphosphate biosynthesis I (from Ins(1,4,5)P3)), the mammalian pathway uses a detour: D-myo-inositol (1,4,5)-trisphosphate is first isomerized to D-myo-inositol (1,3,4)-trisphosphate (via D-myo-inositol (1,3,4,5)-tetrakisphosphate) [PMID 3010126], and further phosphorylation proceeds from there [PMID 15531582]. The multiplicity of enzymes that catalyze inositol phosphate transformations and the lack of in vivo studies have made determining the pathway difficult. However, as more in vivo results became available, and as the catalytic efficiencies of the enzymes with different substrates were determined, it became clear that the main tetra-phosphate intermediate in the human pathway is D-myo-inositol (1,3,4,6)-tetrakisphosphate [PMID 12223481], supporting the pathway presented here [PMID 2584198, 15531582].
